PerR - Bacteroidaceae
Bacteroidaceae, RegPrecise 3

Biological process: Peroxide stress response; Oxidative stress response
Effector: Hydrogen peroxide
Regulator family: FUR
Regulator type: Transcription factor
Regulation mode: repressor
Genomes: Bacteroides thetaiotaomicron VPI-5482 (8 genes); Bacteroides fragilis NCTC 9343 (6 genes); Bacteroides ovatus ATCC 8483 (5 genes); Bacteroides uniformis ATCC 8492 (10 genes); Bacteroides vulgatus ATCC 8482 (12 genes); Bacteroides stercoris ATCC 43183 (10 genes); Bacteroides eggerthii DSM 20697 (9 genes); Bacteroides dorei DSM 17855 (13 genes); Bacteroides plebeius DSM 17135 (8 genes); Bacteroides cellulosilyticus DSM 14838 (9 genes); Bacteroides coprophilus DSM 18228 (9 genes)
Most common sites: AAAAATGTAATTATTACAAGTTT, ATAATTGTAATGAATACAACTTT, TTCTTTGTAATTATTACAACTTT, ATATTTGCAACAGTTACAATTTA, GCAAATGTAATAATTACAATTTA, AAATTTGTTATCATTACAGTATC

Regulated gene orthologs, most conserved first:
- perR (Peroxide stress regulator PerR, Fur family): 11 of 11 genomes (BT0215, BF3019, BACOVA_00376, BACUNI_01378, BVU_2366, BACSTE_01825, BACEGG_01512, BACDOR_03683, BACPLE_02660, BACCELL_05678, BACCOPRO_01403)
- rbr (Rubrerythrin): 10 of 11 genomes (BT0216, BF3018, BACUNI_01379, BVU_2367, BACSTE_01824, BACEGG_01511, BACDOR_03684, BACPLE_02659, BACCELL_05679, BACCOPRO_01402)
- BT1211 (hypothetical protein): 9 of 11 genomes (BT1211, BACOVA_03967, BACUNI_02171, BACSTE_00833, BACEGG_02389, BACDOR_04415, BACPLE_02813, BACCELL_04244, BACCOPRO_00522)
- cydA (Cytochrome d ubiquinol oxidase subunit I (EC 1.10.3.-)): 8 of 11 genomes (BT1210, BACOVA_03968, BACUNI_02172, BVU_2799, BACSTE_00831, BACEGG_02390, BACDOR_04414, BACCELL_04245)
- cydB (Cytochrome d ubiquinol oxidase subunit II (EC 1.10.3.-)): 8 of 11 genomes (BT1209, BACOVA_03969, BACUNI_02173, BVU_2798, BACSTE_00830, BACEGG_02391, BACDOR_04413, BACCELL_04246)
- ftn (Ferritin): 6 of 11 genomes (BACUNI_04391, BVU_2754, BACSTE_00720, BACEGG_01676, BACDOR_04357, BACCELL_00354)
- acn (Aconitate hydratase (EC 4.2.1.3)): 6 of 11 genomes (BACUNI_01674, BVU_1959, BACSTE_03162, BACEGG_00294, BACDOR_03102, BACCELL_00993)
- icd (Isocitrate dehydrogenase [NADP] (EC 1.1.1.42)): 6 of 11 genomes (BACUNI_01673, BVU_1960, BACSTE_03161, BACEGG_00295, BACDOR_03101, BACCELL_00994)
- gltA (Citrate synthase (si) (EC 2.3.3.1)): 6 of 11 genomes (BACUNI_01672, BVU_1961, BACSTE_03160, BACEGG_00296, BACDOR_03100, BACCELL_00995)
- PF05140 (ResB protein required for cytochrome c biosynthesis): 4 of 11 genomes (BT1604, BF2364, BACPLE_02893, BACCOPRO_00708)
- ccsA (Cytochrome c biogenesis protein CcsA): 4 of 11 genomes (BT1605, BF2363, BACPLE_02892, BACCOPRO_00709)
- tpx (Thiol peroxidase, Tpx-type (EC 1.11.1.15)): 4 of 11 genomes (BACUNI_04341, BVU_3944, BACDOR_00877, BACCOPRO_01040)
- rbr2 (Rubrerythrin): 4 of 11 genomes (BVU_1137, BACDOR_01950, BACPLE_00297, BACCOPRO_00127)
- ccp (Cytochrome c551 peroxidase (EC 1.11.1.5)): 3 of 11 genomes (BT1606, BF2362, BACPLE_02891)
- ahpC (Alkyl hydroperoxide reductase protein C (EC 1.6.4.-)): 3 of 11 genomes (BVU_0847, BACDOR_04898, BACCOPRO_03297)
- ahpF (Alkyl hydroperoxide reductase protein F (EC 1.6.4.-)): 3 of 11 genomes (BVU_0846, BACDOR_04897, BACCOPRO_03296)
- PF01637 (Archaeal ATPase family protein): 2 of 11 genomes (BF3647, BACOVA_02789)
- PF00576 (Transthyretin family protein): 1 of 11 genomes (BACPLE_03494)
